Aging-related upregulation of AP-1 signaling in VSMC
Age-Related Changes in Redox Signaling and VSMC Function. Muyao Li, et al. Antioxid Redox Signal. 2010 Mar 1;12(5):641-655. PMC2864663, FIG. 4

Aging-related upregulation of AP-1 signaling in VSMC. Aging is associated with an increase in growth factors that bind to receptors and lead to phosphorylation of the Shc/RAS pathway or the p85 regulatory subunit of the PI3K. This in turn leads to phosphorylation of ERK1/2. Activated ERK1/2 is translocated into the nucleus to either phosphorylate, and thereby potentiate the transcriptional activity of TCF that can bind to fos promoters and initiate Fos transcription, or directly phosphorylate the Fos proteins. Regulation of the JNK pathway is influenced by many MKKKs. After phosphorylation by MKK4/7, JNK also enters the nucleus. The combination of Fos and Jun proteins forms the AP-1 transcription factor, which regulates a wide range of genes for cellular processes involved in VSMC proliferation, migration, ROS production, and extracellular matrix degradation.

Candidate Homo sapiens genes, from OCR of the figure and alias matching: FOS, JUN, PCNA
